phosphopantothenate biosynthesis II

Organisms with evidence: Spinacia oleracea
Source: MetaCyc

Reactions in order:
1. 2-dehydropantolactone + NADPH + H+ => (R)-pantolactone + NADP+ (EC 1.1.1.358, 1.1.1.168, 1.1.1.214; 1.1.1.168-RXN)
   enzyme: 2-dehydropantolactone reductase, gene not recorded
2. (R)-pantolactone + β-alanine <=> H+ + (R)-pantothenate (EC 4.3.3.-; RXN-6401)
   no enzyme is linked to this step in the database
3. (R)-pantothenate + ATP => H+ + (R)-4'-phosphopantothenate + ADP (EC 2.7.1.33; PANTOTHENATE-KIN-RXN)
   enzyme: pantothenate kinase [Escherichia coli], encoded by coaA (b3974); cofactors: Mg2+; inhibited by N-heptylpantothenamide (competitive), coenzyme A (competitive), N-pentylpantothenamide (competitive); located in cytosol
   enzyme: pantothenate kinase [Helicobacter pylori], encoded by coaX (HP_0862); located in cytosol
   enzyme: pantothenate kinase [Homo sapiens], encoded by PANK3 (Q9H999), PANK2 (Q9BZ23), PANK4 (Q9NVE7), PANK1 (Q8TE04)
   enzyme: pantothenate kinase [Arabidopsis thaliana], encoded by AtPANK2 (At4g32180), AtPANK1
   enzyme: pantothenate kinase, gene not recorded (protein pantothenate kinase 1)
   enzyme: pantothenate kinase [Saccharomyces cerevisiae], encoded by CAB1 (YDR531W)

Genes (9): coaA, coaX, PANK3, PANK2, AtPANK2, PANK4, PANK1, CAB1, AtPANK1

Identifier: PWY-3961
Pathway class: Phosphopantothenate Biosynthesis
Linked pathways: (R)-pantothenate -> coenzyme A biosynthesis I (bacteria); β-alanine -> uracil degradation I (reductive) -> beta-alanine biosynthesis I -> beta-alanine biosynthesis II
Expected taxonomic range: Magnoliopsida

Summary:
General Background

(R)-4'-phosphopantothenate is the universal precursor for the synthesis of the 4'-phosphopantetheine moiety of coenzyme A and acyl carrier protein. Only plants and microorganisms can synthesize pantothenate de novo. In contrast to the bacterial biosynthesis of pantothenate, which have been extensively studied (see phosphopantothenate biosynthesis I), plant pathways for pantothenate formation are still not well understood.

Although in most plants and bacteria pantoate:β-alanine ligase catalyzes the formation of pantothenate from pantoate and β-alanine, another route of synthesis has been described in Spinacia oleracea where pantothenate can be formed using pantolactone in place of pantoate [Julliard94, Raman04].

Only one of the pathway's enzymes has been purified: 2-dehydropantolactone reductase. This enzyme was shown to be predominantly located in the chloroplast stroma, suggesting that the formation of pantothenate via pantoyl lactone might be plastidic whereas pantoate-dependent pantothenate biosynthesis might be restricted to the cytosol [Julliard94].
